Mismatch repair
Organism: Mus musculus. WikiPathways WP1257.
This pathway was inferred from Homo sapiens pathway WP531(r29611)] with a 100% conversion rate.
Classified as: mismatch repair pathway

DNA mismatch repair is a system for recognizing and repairing erroneous insertion, deletion and mis-incorporation of bases that can arise during DNA replication and recombination, as well as repairing some forms of DNA damage

Source: Wikipedia


Also drawn, without a connecting line: Msh2; Msh6; Exo1; Mlh1; Pcna; Lig1; Pold1; Rfc1

Members (9): Lig1, Pold1, Msh2, Rfc1, Msh6, Mlh1, Exo1, Pcna, Rpa1

References:
- Iyer RR et al. (2006) DNA mismatch repair: functions and mechanisms. Chem Rev. PMID 16464007